(E)-1-(L-Cysteinylglycine-S-yl)-N-hydroxy-omega-(methylsulfanyl)alkane-1-imine
KEGG compound C21662

Properties:
Formula: C9H17N3O4S2(CH2)n

Reactions:
(E)-1-(Glutathione-S-yl)-omega-(methylthio)alkylhydroximate + H2O <=> (E)-1-(L-Cysteinylglycine-S-yl)-N-hydroxy-omega-(methylsulfanyl)alkane-1-imine + L-Glutamate (R11792, EC 3.4.19.16)

Cross-references:
PubChem: 350078239
ChEBI: 157910
